Data on one enzyme class from the literature (BRENDA)
Reaction: ATP + L-glutamate + histamine = products of ATP breakdown + Nalpha-gamma-L-glutamylhistamine
Natural substrates and products in Aplysia californica: ATP + L-glutamate + histamine -> products of ATP breakdown + Nalpha-gamma-L-glutamylhistamine [Stein 1982]; D-glutamate is 5% as effective as the L-isomer. The HA-acceptor activity of glutamine, glutathione, and alpha-L-glutamyl-L-alanine is 1/50 that of L-glutamate. L-aspartate is used as substrate at 1% the rate of L-glutamate [Stein 1982]
Cofactors in Aplysia californica: ATP (the requirement for ATP cannot be replaced with ADP, AMP, or GTP) [Stein 1982]
Metals and ions in Aplysia californica: Mg2+ (essential for activity) [Stein 1982]
Activators (+) in Aplysia californica: dithiothreitol (essential for activity) [Stein 1982]
Inhibitors (-) in Aplysia californica: 5-hydroxytryptamine (effective inhibitor, 1 mM inhibits Nalpha-gamma-L-glutamylhistamine synthesis by 92%) [Stein 1982]; 5-methoxytryptamine (1 mM inhibits synthesis of Nalpha-gamma-L-glutamylhistamine by 87%) [Stein 1982]; DL-octopamine (effective inhibitor, 1 mM inhibits Nalpha-gamma-L-glutamylhistamine synthesis by 91%) [Stein 1982]; dopamine (effective inhibitor, 1 mM inhibits Nalpha-gamma-L-glutamylhistamine synthesis by 84%) [Stein 1982]; gamma-aminobutyric acid (1 mM inhibits synthesis of Nalpha-gamma-L-glutamylhistamine by 13%) [Stein 1982]; L-norepinephrine (1 mM inhibits synthesis of Nalpha-gamma-L-glutamylhistamine by 73%) [Stein 1982]; neither L-histidine nor Nalpha-gamma-L-glutamylhistamine itself have any inhibitory effect on Nalpha-gamma-L-glutamylhistamine formation. In addition, the dipeptides carnosine, homocarnosine, and anserine also have little effect on histamine utilization. Taurine, putrescine, L-tyrosine and L-tryptophan display no inhibitory activity [Stein 1982]; N-acetylserotonin (1 mM inhibits synthesis of Nalpha-gamma-L-glutamylhistamine by 11%) [Stein 1982]; noradrenaline (1 mM inhibits Nalpha-gamma-L-glutamylhistamine synthesis by 73%) [Stein 1982]; serotonin (1 mM inhibits synthesis of Nalpha-gamma-L-glutamylhistamine by 92%) [Stein 1982]; tryptamine (1 mM completely inhibits synthesis of Nalpha-gamma-L-glutamylhistamine) [Stein 1982]; tyramine (1 mM inhibits Nalpha-gamma-L-glutamylhistamine synthesis by 94%; 1 mM inhibits synthesis of Nalpha-gamma-L-glutamylhistamine by 94%) [Stein 1982]
KM in Aplysia californica: 0.653 mM for histamine (at pH 8.0 and 37°C) [Stein 1982]; 10.6 mM for L-glutamate (at pH 8.0 and 37°C) [Stein 1982]
Source tissue in Aplysia californica: C-2 cell [Stein 1983]; ganglion [Stein 1983]; neuron [Stein 1983]; ganglion (ganglia, nerve trunks, and the capsule surrounding the ganglion have the highest enzyme activity) [Stein 1982]; heart (less than 10% enzyme activity in heart compared to ganglia) [Stein 1982]; hemolymph (less than 10% enzyme activity in hemolymph compared to ganglia) [Stein 1982]; muscle (less than 10% enzyme activity in muscle compared to ganglia) [Stein 1982]
pH optimum in Aplysia californica: 8 [Stein 1982]
pH range in Aplysia californica: 6-9 (enzyme activity decreases from optimum at pH 8.0 to less than 10% at pH 6.0, and to 25% of maximum at pH 9.0) [Stein 1982]
Temperature optimum in Aplysia californica: 41 °C [Stein 1982]
Temperature range in Aplysia californica: 37-41 °C (incubation at 37°C yields more than 90% of maximal activity at 41°C) [Stein 1982]

Enzyme: EC 6.3.2.18: gamma-glutamylhistamine synthase.
Class: Ligases > Forming carbon-nitrogen bonds > Acid—amino-acid ligases (peptide synthases)
Synonyms: gamma-Glutamylhistamine synthetase, gamma-GHA synthetase
Protein in Aplysia californica: studied in [Stein 1983, Stein 1982]
Names used in Aplysia californica: gamma-GHA synthetase [Stein 1983, Stein 1982]; gamma-Glutamylhistamine synthetase [Stein 1983, Stein 1982]

References:
[Stein 1983] Stein, C.; Weinreich, D. Metabolism of the histamine in the CNS of Aplysia californica: cellular distribution of gamma-glutamylhistamine synthetase (1983), Comp. Biochem. Physiol. C, 74, 79-83.
[Stein 1982] Stein, C.; Weinreich, D. An in vitro characterization of gamma-glutamylhistamine synthetase: a novel enzyme catalyzing histamine metabolism in the central nervous system of the marine mollusk, Aplysia californica (1982), J. Neurochem., 38, 204-214.